Olfr523 (MGI:MGI:3030357)
GO-CAM causal activity model. Organism: Mus musculus.

Annotated activities:
- Or6f2 acts causally upstream of or within sensory perception of smell [sequence orthology: PMID 14611657]
- Or6f2 acts causally upstream of or within G protein-coupled receptor signaling pathway [sequence orthology: PMID 14611657]
- Or6f2 has olfactory receptor activity [sequence orthology: PMID 14611657]
Other statements:
- Or6f2 (located in membrane) [sequence orthology: PMID 14611657]